One subsystem of iCHOv1_DG44, a genome-scale metabolic model of Cricetulus griseus: 8 reactions and 2 genes.
The model file names no subsystems; reactions are grouped by the subsystem or pathway that their identifiers have in BiGG, VMH, KEGG or MetaCyc, so a group may be only a fragment of its pathway.

1. L-gulonate 3-dehydrogenase, EC 1.1.1.45
   L-gulonate + NAD+ <-> 3-Dehydro-L-gulonate + H+ + NADH  (cytosol)
   Genes: Cryl1

2. Dehydro-L-gulonate decarboxylase, EC 4.1.1.34
   3-Dehydro-L-gulonate + H+ -> CO2 + L-Xylulose  (cytosol)

3. Xylulose reductase, EC 1.1.1.10
   H+ + NADPH + L-Xylulose <-> NADP+ + Xylitol  (cytosol)
   Genes: Dcxr

4. Xylitol dehydrogenase  D xyulose forming, EC 1.1.1.14, 1.1.1.9
   NAD+ + Xylitol <-> H+ + NADH + D-Xylulose  (cytosol)

5. L-arabinitol 4-dehydrogenase, EC 1.1.1.12
   L Arabinitol + NAD+ <-> H+ + NADH + L-Xylulose  (cytosol)

6. UDPglucuronate uridine-monophosphohydrolase
   H2O + UDP-D-glucuronate -> D-Glucuronate 1-phosphate + 2 H+ + UMP  (cytosol)

7. Glucuronate 1-phosphate phosphatase
   D-Glucuronate 1-phosphate + H2O -> D-Glucuronate + Phosphate  (cytosol)

8. UDP-glucuronate glucuronohydrolase, EC 2.4.1.17
   H2O + UDP-D-glucuronate -> D-Glucuronate + H+ + UDP  (cytosol)

Subsystem: Pentose and glucuronate interconversions